Caption: Simplified illustration of the main biochemical pathways for a metabolic control of TL length as proposed by the metabolic telomere attrition hypothesis. Immune activation, psychological stressors, growth, nutrient shortage and work load can negatively affect the cellular energy balance, leading to increased concentrations of metabolic regulators like glucocorticoids (GCs) and AMP-activated kinase (AMPK), partly through low ATP levels (i.e. at high AMP/ATP ratios, which activate AMPK). AMPK can inhibit the kinase TOR (target of rapamycin), which downregulates enzymes and proteins that maintain TL length. Likewise, GCs may also be able to inhibit TOR via REDD1 (‘Regulated in development and DNA Damage’ response proteins). TOR inhibition in turn suppresses Ku-proteins, which inhibit the TL maintenance enzyme telomerase while increasing exonuclease concentrations and thus the excision of nucleotides from TLs. Extensive TL shortening can cause ageing processes (dysfunctional mitochondria and cellular senescence pathway—left non-barred/yellow loop), while moderate TL attrition can promote immediate survival functions (functional phenotype pathway—right barred-blue loop). For example, when low levels of protein p53 are secreted, they promote moderate TL attrition, leading to mitochondrial functionality that includes increased concentrations of enzymatic antioxidants, improved oxidative phosphorylation and the generation of new mitochondria. By contrast, at high concentrations p53 disrupt mitochondria function, thereby decreasing cellular ATP levels while increasing the concentrations of oxidative molecules by depleting and/or downregulating antioxidant enzymes. The latter pathway is part of the ageing circuitry. Solid arrows, known activating processes; dashed arrows, proposed activating processes; black ‘Ts’, inhibiting processes. (Online version in colour.)
Paper: Telomere attrition: metabolic regulation and signalling function?. Stefania Casagrande, et al. Biol Lett. 2019 Mar;15(3):20180885. PMC6451386, F1
Pathway figure: Simplified illustration of the main biochemical pathways for a metabolic control of TL length as proposed by the metabolic telomere attrition hypothesis
